Reaction: alpha-D-mannose 6-phosphate (MNXM1364108) + H(+) (MNXM1) + NADPH (MNXM738702) = NADP(+) (MNXM5) + D-mannitol 1-phosphate (MNXM90126)
Mass and charge balanced.

The same reaction in each source database:
- KEGG: D-Mannitol 1-phosphate + NADP+ <=> D-Mannose 6-phosphate + NADPH + H+
- MetaCyc: NADP+ + D-mannitol 1-phosphate <= D-mannopyranose 6-phosphate + NADPH + H+
- Rhea: D-mannitol 1-phosphate + NADP(+) = D-mannose 6-phosphate + NADPH + H(+)
- ModelSEED: NADP + D-mannitol, 1-(dihydrogenphosphate) = NADPH + H+ + D-mannose-6-phosphate

Names: D-mannitol-1-phosphate:NADP+ 6-oxidoreductase; 6-phosphomannose reductase; Mannose-6-phosphate 6-reductase; NADP-dependent mannose-6-P:mannitol-1-P oxidoreductase; NADPH-dependent M6P reductase; NADPH-dependent mannose 6-phosphate reductase; NADPH-mannose-6-P reductase; R01817; mannose-6-phosphate 6-reductase; mannose-6-phosphate reductase; MANNOSE-6-PHOSPHATE-6-REDUCTASE-RXN.c; rxn444_v; rxn444_m
EC numbers: 1.1.1.224 (mannose-6-phosphate 6-reductase)
Source identifiers: KEGG R01817, MetaCyc MANNOSE-6-PHOSPHATE-6-REDUCTASE-RXN, Rhea 14925, ModelSEED rxn01328, ModelSEED rxn20179, ModelSEED rxn31904, ModelSEED rxn31921
MetaNetX MNXR107190
